Caption: Yeast as a model of Parkinson's disease and intracellular proteostasis. Yeast plasmids expressing α‐synuclein and LRRK2 can be incorporated into the yeast genome. The fate of α‐synuclein depends on its expression level and the quality of the endocytic pathway. Abnormal α‐synuclein accumulation may occur in the cytosol. When the proteostasis is lost, large aggregates of α‐synuclein are formed, disrupting endocytosis, vesicular transport, vacuolar autophagy, and mitochondrial activity. DJ‐1 and related proteins in yeast counteract α‐synuclein‐induced cytotoxicity by lowering mitochondrial superoxide. LRRK2 expression causes disruption of the secretory pathway and blocks mitochondrial function, while Parkin promotes mitophagy
Paper: From Yeast to Therapeutics: Modeling Neurodegenerative Diseases in Saccharomyces cerevisiae
. Jose Ribamar Ferreira‐Junior, et al. Yeast. 2025 Nov 24;42(12). PMC12757828, F1
Pathway figure: Yeast as a model of Parkinson's disease and intracellular proteostasis
